Rudiviridae major capsid protein
KEGG ortholog K27047

Functional classification:
KEGG Orthology (KO) > Brite Hierarchies > Viral protein families > Viral proteins
Viral proteins > dsDNA viruses > Rudiviridae

References:
DiMaio F et al. Virology. A virus that infects a hyperthermophile encapsidates A-form DNA. Science 348:914-7 (2015) PMID:25999507
